Koduru2022 - Leuconostoc mesenteroides subsp. mesenteroides ATCC 8293 (BioModels MODEL2311240001): Purine and pyrimidine metabolism
Organism: Leuconostoc mesenteroides subsp. mesenteroides ATCC 8293
108 reactions and 75 genes.

- ADP + Reduced thioredoxin -> Deoxy adenosine diphosphate + H2O + Oxidized thioredoxin in the cytoplasm. ribonucleoside-diphosphate reductase (ADP) (EC 1.17.4.1), encoded by nrdE [LEUM_RS01225] and nrdF [LEUM_RS01235].
- ATP + Deoxy adenosine diphosphate -> ADP + Deoxy adenosine triphosphate in the cytoplasm. nucleoside-diphosphate kinase (ATP:dADP) (EC 2.7.4.6), encoded by ndk [LEUM_RS07690].
- Deoxy adenosine triphosphate + Guanosine monophosphate <-> Deoxy adenosine diphosphate + Guanosine diphosphate in the cytoplasm. guanylate kinase (GMP:dATP) (EC 2.7.4.8), encoded by gmk [LEUM_RS08345].
- Guanosine diphosphate + Reduced thioredoxin -> Deoxy guanosine diphosphate + H2O + Oxidized thioredoxin in the cytoplasm. ribonucleoside-diphosphate reductase (GDP) (EC 1.17.4.1), encoded by nrdE [LEUM_RS01225] and nrdF [LEUM_RS01235].
- ATP + Deoxy guanosine diphosphate -> ADP + Deoxy guanosine triphosphate in the cytoplasm. nucleoside-diphosphate kinase (ATP:dGDP) (EC 2.7.4.6), encoded by ndk [LEUM_RS07690].
- Cytidine triphosphate + Reduced thioredoxin <-> Deoxy cytidine triphosphate + H2O + Oxidized thioredoxin in the cytoplasm. ribonucleoside-triphosphate reductase (EC 1.17.4.2), encoded by nrdG [LEUM_RS07525] or nrdD [LEUM_RS07530].
- Deoxy cytidine triphosphate + H2O -> Deoxy cytidine monophosphate + H+ + Diphosphate in the cytoplasm. Nucleoside triphosphate pyrophosphorylase (dctp) (EC 3.6.1.19), encoded by LEUM_RS01850.
- ATP + Deoxy cytidine monophosphate <-> ADP + Deoxy cytidine diphosphate in the cytoplasm. cytidylate kinase (dCMP) (EC 2.7.4.14), encoded by cmk [LEUM_RS06315].
- ATP + Deoxy cytidine diphosphate -> ADP + Deoxy cytidine triphosphate in the cytoplasm. nucleoside-diphosphate kinase (ATP:dCDP) (EC 2.7.4.6), encoded by ndk [LEUM_RS07690].
- Deoxy cytidine monophosphate + H2O -> Deoxycytidine + Phosphate in the cytoplasm. 2'-Deoxycytidine 5'-monophosphate phosphohydrolase (EC 3.1.3.5), encoded by LEUM_RS06455.
- Deoxycytidine + H2O + H+ <-> Deoxyuridine + Ammonium in the cytoplasm. cytidine deaminase (EC 3.5.4.5), encoded by LEUM_RS02160.
- ATP + Deoxyuridine -> ADP + Deoxy uridine monophosphate + H+ in the cytoplasm. ATP:deoxyuridine 5'-phosphotransferase (EC 2.7.1.21), encoded by LEUM_RS09255 or LEUM_RS08705.
- Deoxy uridine monophosphate + 5,10-Methylenetetrahydrofolate <-> 7,8-Dihydrofolate + Deoxy thymidine monophosphate in the cytoplasm. thymidylate synthase (EC 2.1.1.45), encoded by LEUM_RS02235 or LEUM_RS07105.
- ATP + Deoxy thymidine monophosphate <-> ADP + deoxy thymidine diphosphate in the cytoplasm. dTMP kinase (EC 2.7.4.9), encoded by tmk [LEUM_RS01345].
- ATP + deoxy thymidine diphosphate -> ADP + Deoxy thymidine triphosphate in the cytoplasm. ATP:nucleoside-diphosphate phosphatransferase (EC 2.7.4.6), encoded by ndk [LEUM_RS07690].
- Deoxy thymidine triphosphate + H2O -> Deoxy thymidine monophosphate + H+ + Diphosphate in the cytoplasm. Nucleoside triphosphate pyrophosphorylase (dttp) (EC 3.6.1.19), encoded by LEUM_RS01850.
- Deoxy thymidine monophosphate + H2O -> Phosphate + Thymidine in the cytoplasm. 5'-nucleotidase (dTMP) (EC 3.1.3.5), encoded by LEUM_RS06455.
- ATP + Thymidine -> ADP + Deoxy thymidine monophosphate + H+ in the cytoplasm. thymidine kinase (ATP:thymidine) (EC 2.7.1.21), encoded by LEUM_RS09255 or LEUM_RS08705.
- Guanosine triphosphate + Thymidine -> Deoxy thymidine monophosphate + Guanosine diphosphate + H+ in the cytoplasm. thymidine kinase (GTP:Thymidine) (EC 2.7.1.21), encoded by LEUM_RS09255 or LEUM_RS08705.
- ATP + Guanosine diphosphate -> ADP + Guanosine triphosphate in the cytoplasm. nucleoside-diphosphate kinase (ATP:GDP) (EC 2.7.4.6), encoded by ndk [LEUM_RS07690].
- Guanosine triphosphate + Reduced thioredoxin -> Deoxy guanosine triphosphate + H2O + Oxidized thioredoxin in the cytoplasm. ribonucleoside-triphosphate reductase (EC 1.17.4.2), encoded by nrdG [LEUM_RS07525] or nrdD [LEUM_RS07530].
- Reduced thioredoxin + Uridine triphosphate <-> Deoxy uridine triphosphate + H2O + Oxidized thioredoxin in the cytoplasm. ribonucleoside-triphosphate reductase (EC 1.17.4.2), encoded by nrdG [LEUM_RS07525] or nrdD [LEUM_RS07530].
- Deoxy uridine triphosphate + H2O -> Deoxy uridine monophosphate + H+ + Diphosphate in the cytoplasm. dUTP diphosphatase (EC 3.6.1.23), encoded by LEUM_RS00745.
- ATP + Deoxy uridine monophosphate <-> ADP + Deoxy uridine diphosphate in the cytoplasm. ATP:dTMP phosphotransferase (EC 2.7.4.9), encoded by tmk [LEUM_RS01345].
- ATP + Deoxy uridine diphosphate -> ADP + Deoxy uridine triphosphate in the cytoplasm. nucleoside-diphosphate kinase (ATP:dUDP) (EC 2.7.4.6), encoded by ndk [LEUM_RS07690].
- Deoxy uridine monophosphate + H2O -> Deoxyuridine + Phosphate in the cytoplasm. 2'-Deoxyuridine 5'-monophosphate phosphohydrolase (EC 3.1.3.5), encoded by LEUM_RS06455.
- Deoxy cytidine monophosphate + H2O + H+ <-> Deoxy uridine monophosphate + Ammonium in the cytoplasm. dCMP aminohydrolase (EC 3.5.4.12), encoded by LEUM_RS02240.
- ATP + Guanosine triphosphate -> AMP + Guanosine 3'-diphosphate 5'-triphosphate in the cytoplasm. GTP diphosphokinase (EC 2.7.6.5), encoded by LEUM_RS06670.
- Guanosine 3'-diphosphate 5'-triphosphate + H2O -> H+ + Phosphate + Guanosine 3',5'-bis(diphosphate) in the cytoplasm. guanosine 3'-diphosphate 5'-triphosphate 5'-phosphohydrolase (EC 3.6.1.40), encoded by LEUM_RS06645 or LEUM_RS01615 or ppx [LEUM_RS01180] or LEUM_RS01170.
- H2O + Guanosine 3',5'-bis(diphosphate) -> Guanosine diphosphate + H+ + Diphosphate in the cytoplasm. guanosine-3',5'-bis(diphosphate) 3'-diphosphatase (EC 3.1.7.2), encoded by LEUM_RS06670.
- ATP + Guanosine diphosphate -> AMP + Guanosine 3',5'-bis(diphosphate) in the cytoplasm. GDP diphosphokinase (EC 2.7.6.5), encoded by LEUM_RS06670.
- Guanosine triphosphate + H2O -> Guanosine monophosphate + H+ + Diphosphate in the cytoplasm. Nucleoside triphosphate pyrophosphorylase (gtp) (EC 3.6.1.19), encoded by LEUM_RS02980.
- Guanosine monophosphate + 2 H+ + NADPH <-> Inosine monophosphate + NADP+ + Ammonium in the cytoplasm. GMP reductase (EC 1.7.1.7), encoded by LEUM_RS03160.
- H2O + Inosine monophosphate + NAD+ -> H+ + NADH + Xanthosine 5'-phosphate in the cytoplasm. IMP dehydrogenase (EC 1.1.1.205), encoded by guaB [LEUM_RS03155].
- H2O + Xanthosine 5'-phosphate -> Phosphate + Xanthosine in the cytoplasm. 5'-nucleotidase (XMP) (EC 3.1.3.5), encoded by LEUM_RS06455.
- H2O + Xanthosine -> D-Ribose + Xanthine in the cytoplasm. Xanthosine ribohydrolase (EC 3.2.2.1), encoded by LEUM_RS01430 or LEUM_RS03695 or LEUM_RS03890.
- H2O + N-Ribosylnicotinamide <-> Nicotinamide + D-Ribose in the cytoplasm. N-ribosylnicotinamide ribohydrolase (EC 3.2.2.1), encoded by LEUM_RS01430 or LEUM_RS03695 or LEUM_RS03890.
- 5-Phospho-alpha-D-ribose 1-diphosphate + Xanthine -> Diphosphate + Xanthosine 5'-phosphate in the cytoplasm. xanthine phosphoribosyltransferase (EC 2.4.2.22), encoded by LEUM_RS10025.
- ATP + L-Glutamine + H2O + Xanthosine 5'-phosphate -> AMP + L-Glutamate + Guanosine monophosphate + 2 H+ + Diphosphate in the cytoplasm. GMP synthase (EC 6.3.5.2), encoded by LEUM_RS08755 or LEUM_RS08725.
- ATP + N2-Formyl-N1-(5-phospho-D-ribosyl)glycinamide + L-Glutamine + H2O <-> ADP + 2-(Formamido)-N1-(5-phospho-D-ribosyl)acetamidine + L-Glutamate + H+ + Phosphate in the cytoplasm. phosphoribosylformylglycinamidine synthase (EC 6.3.5.3), encoded by purS [LEUM_RS03515] or purQ [LEUM_RS03520] or purL [LEUM_RS03525].
- ATP + 2-(Formamido)-N1-(5-phospho-D-ribosyl)acetamidine -> ADP + 5-amino-1-(5-phospho-D-ribosyl)imidazole + H+ + Phosphate in the cytoplasm. phosphoribosylaminoimidazole synthase (EC 6.3.3.1), encoded by purM [LEUM_RS03535].
- 5-amino-1-(5-phospho-D-ribosyl)imidazole + CO2 -> 5-amino-1-(5-phospho-D-ribosyl)imidazole-4-carboxylate + 2 H+ in the cytoplasm. phosphoribosylaminoimidazole carboxylase (EC 4.1.1.21), encoded by purE [LEUM_RS03500] and purK [LEUM_RS03505].
- 5-amino-1-(5-phospho-D-ribosyl)imidazole-4-carboxylate + L-Aspartate + ATP <-> (S)-2-succinate + ADP + H+ + Phosphate in the cytoplasm. phosphoribosylaminoimidazolesuccinocarboxamide synthase (EC 6.3.2.6), encoded by LEUM_RS03510.
- (S)-2-succinate <-> 5-Amino-1-(5-Phospho-D-ribosyl)imidazole-4-carboxamide + Fumarate in the cytoplasm. adenylosuccinate lyase (EC 4.3.2.2), encoded by purB [LEUM_RS06785].
- (S)-Dihydroorotate + Fumarate <-> Orotate + Succinate in the cytoplasm. (S)-dihydroorotate:fumarate oxidoreductase (EC 1.3.98.1), encoded by LEUM_RS06245.
- Orotidine 5'-phosphate + Diphosphate <-> Orotate + 5-Phospho-alpha-D-ribose 1-diphosphate in the cytoplasm. orotate phosphoribosyltransferase (EC 2.4.2.10), encoded by pyrE [LEUM_RS05885].
- (S)-Dihydroorotate + Oxygen <-> Hydrogen peroxide + Orotate in the cytoplasm. Dihydoorotic acid dehydrogenase (EC 1.3.3.1), encoded by (COBRAProtein514 [LLNZ_RS05625] and COBRAProtein515 [LLNZ_RS05630]) or LEUM_RS06245.
- (S)-Dihydroorotate + NAD+ <-> H+ + NADH + Orotate in the cytoplasm. dihydoorotic acid dehydrogenase (NAD) (EC 1.3.1.14), encoded by LEUM_RS06245.
- L-Glutamine + H2O + 5-Phospho-alpha-D-ribose 1-diphosphate -> L-Glutamate + Diphosphate + 5-Phospho-beta-D-ribosylamine in the cytoplasm. glutamine phosphoribosyldiphosphate amidotransferase (EC 2.4.2.14), encoded by purF [LEUM_RS03530].
- ATP + Glycine + 5-Phospho-beta-D-ribosylamine <-> ADP + N1-(5-Phospho-D-ribosyl)glycinamide + H+ + Phosphate in the cytoplasm. phosphoribosylglycinamide synthetase (EC 6.3.4.13), encoded by purD [LEUM_RS03415].
- Adenine + 5-Phospho-alpha-D-ribose 1-diphosphate -> AMP + Diphosphate in the cytoplasm. adenine phosphoribosyltransferase (EC 2.4.2.7), encoded by LEUM_RS07205.
- Hypoxanthine + 5-Phospho-alpha-D-ribose 1-diphosphate -> Inosine monophosphate + Diphosphate in the cytoplasm. hypoxanthine phosphoribosyltransferase (Hypoxanthine) (EC 2.4.2.8), encoded by hpt [LEUM_RS01960] or hpt [LEUM_RS06780].
- H2O + Inosine monophosphate -> Inosine + Phosphate in the cytoplasm. 5'-nucleotidase (IMP) (EC 3.1.3.5), encoded by LEUM_RS06455.
- H2O + Inosine -> Hypoxanthine + D-Ribose in the cytoplasm. purine nucleosidase (inosine) (EC 3.2.2.1), encoded by LEUM_RS01430 or LEUM_RS03695 or LEUM_RS03890.
- L-Aspartate + Guanosine triphosphate + Inosine monophosphate -> N6-(1,2-Dicarboxyethyl)-AMP + Guanosine diphosphate + 2 H+ + Phosphate in the cytoplasm. adenylosuccinate synthase (EC 6.3.4.4), encoded by LEUM_RS07135.
- N6-(1,2-Dicarboxyethyl)-AMP -> AMP + Fumarate in the cytoplasm. adenylosuccinate lyase (EC 4.3.2.2), encoded by purB [LEUM_RS06785].
- Guanine + 5-Phospho-alpha-D-ribose 1-diphosphate -> Guanosine monophosphate + Diphosphate in the cytoplasm. guanine phosphoribosyltransferase (EC 2.4.2.8), encoded by hpt [LEUM_RS01960] or hpt [LEUM_RS06780].
- ATP + Guanosine monophosphate -> ADP + Guanosine diphosphate in the cytoplasm. deoxyguanylate kinase (dGMP:ATP) (EC 2.7.4.8), encoded by gmk [LEUM_RS08345] or LEUM_RS08965.
- Guanosine monophosphate + H2O -> Guanosine + Phosphate in the cytoplasm. 5'-nucleotidase (GMP) (EC 3.1.3.5), encoded by LEUM_RS06455.
- Guanosine + H2O -> Guanine + D-Ribose in the cytoplasm. purine nucleosidase (guanosine) (EC 3.2.2.1), encoded by LEUM_RS01430 or LEUM_RS03695 or LEUM_RS03890.
- 5-Phospho-alpha-D-ribose 1-diphosphate + Uracil -> Diphosphate + Uridine monophosphate in the cytoplasm. uracil phosphoribosyltransferase (EC 2.4.2.9), encoded by pyrR [LEUM_RS06695] or upp [LEUM_RS07030].
- ATP + Uridine monophosphate <-> ADP + Uridine diphosphate in the cytoplasm. ATP:nucleoside-phosphate phosphotransferase (EC 2.7.4.9), encoded by pyrH [LEUM_RS05845].
- Reduced thioredoxin + Uridine diphosphate -> Deoxy uridine diphosphate + H2O + Oxidized thioredoxin in the cytoplasm. ribonucleoside-diphosphate reductase (UDP) (EC 1.17.4.1), encoded by nrdE [LEUM_RS01225] and nrdF [LEUM_RS01235].
- ATP + Uridine diphosphate -> ADP + Uridine triphosphate in the cytoplasm. nucleoside-diphosphate kinase (ATP:UDP) (EC 2.7.4.6), encoded by ndk [LEUM_RS07690].
- H2O + Uridine triphosphate -> H+ + Diphosphate + Uridine monophosphate in the cytoplasm. Nucleoside triphosphate pyrophosphorylase (utp) (EC 3.6.1.19), encoded by LEUM_RS02980.
- H2O + Uridine monophosphate -> Phosphate + Uridine in the cytoplasm. 5'-nucleotidase (UMP) (EC 3.1.3.5), encoded by LEUM_RS06455.
- Cytidine + H2O + H+ <-> Ammonium + Uridine in the cytoplasm. cytidine deaminase (EC 3.5.4.5), encoded by LEUM_RS02160.
- H2O + Uridine -> D-Ribose + Uracil in the cytoplasm. pyrimidine nucleosidase (uridine) (EC 3.2.2.8), encoded by LEUM_RS03695.
- ATP + L-Glutamine + H2O + Uridine triphosphate -> ADP + Cytidine triphosphate + L-Glutamate + 2 H+ + Phosphate in the cytoplasm. UTP:ammonia ligase(ADP-forming) (EC 6.3.4.2), encoded by LEUM_RS02530.
- Cytidine triphosphate + H2O -> Cytidine diphosphate + H+ + Phosphate in the cytoplasm. nucleoside-triphosphatase (CTP) (EC 3.6.1.15), encoded by LEUM_RS02320 or LEUM_RS06120 or LEUM_RS09390.
- Cytidine diphosphate + Reduced thioredoxin -> Deoxy cytidine diphosphate + H2O + Oxidized thioredoxin in the cytoplasm. ribonucleoside-diphosphate reductase (CDP) (EC 1.17.4.1), encoded by nrdE [LEUM_RS01225] and nrdF [LEUM_RS01235].
- ATP + Cytidine diphosphate -> ADP + Cytidine triphosphate in the cytoplasm. nucleoside-diphosphate kinase (ATP:CDP) (EC 2.7.4.6), encoded by ndk [LEUM_RS07690].
- Cytidine triphosphate + H2O -> Cytidine monophosphate + H+ + Diphosphate in the cytoplasm. Nucleoside triphosphate pyrophosphorylase (ctp) (EC 3.6.1.19), encoded by LEUM_RS02980.
- ATP + Cytidine monophosphate -> ADP + Cytidine diphosphate in the cytoplasm. cytidylate kinase (CMP) (EC 2.7.4.14), encoded by cmk [LEUM_RS06315].
- Cytidine monophosphate + H2O -> Cytidine + Phosphate in the cytoplasm. 5'-nucleotidase (CMP) (EC 3.1.3.5), encoded by LEUM_RS06455.
- Cytidine monophosphate + H2O + H+ -> Ammonium + Uridine monophosphate in the cytoplasm. dCMP deaminase (CMP) (EC 3.5.4.12), encoded by LEUM_RS02240.
- ATP + Ammonium + Uridine triphosphate -> ADP + Cytidine triphosphate + 2 H+ + Phosphate in the cytoplasm. CTP synthase (NH3) (EC 6.3.4.2), encoded by LEUM_RS02530.
- 5-amino-1-(5-phospho-D-ribosyl)imidazole + ATP + Bicarbonate -> 5-phosphoribosyl-5-carboxyaminoimidazole + ADP + 2 H+ + Phosphate in the cytoplasm. 5-amino-1-(5-phospho-D-ribosyl)imidazole:carbon-dioxide ligase (ADP-forming) (EC 6.3.4.18), encoded by purK [LEUM_RS03505].
- 5-phosphoribosyl-5-carboxyaminoimidazole -> 5-amino-1-(5-phospho-D-ribosyl)imidazole-4-carboxylate in the cytoplasm. 5-carboxyamino-1-(5-phospho-D-ribosyl)imidazole carboxymutase (EC 5.4.99.18), encoded by purE [LEUM_RS03500].
- Guanosine triphosphate + H2O -> Guanosine diphosphate + H+ + Phosphate in the cytoplasm. GTP phosphohydrolase (EC 3.6.1.15), encoded by obgE [LEUM_RS02540] or era [LEUM_RS03800] or LEUM_RS04270 or rsgA [LEUM_RS07390] or hflX [LEUM_RS09045] or tuf [LEUM_RS03065].
- Deoxy adenosine triphosphate + H2O -> Deoxy Adenosine monophosphate + H+ + Diphosphate in the cytoplasm. Nucleoside triphosphate pyrophosphorylase (datp) (EC 3.6.1.19), encoded by LEUM_RS01850.
- ATP + Deoxy Adenosine monophosphate -> ADP + Deoxy adenosine diphosphate in the cytoplasm. deoxyadenylate kinase (EC 2.7.4.3), encoded by LEUM_RS01040.
- Deoxy Adenosine monophosphate + H2O -> DAD-2 + Phosphate in the cytoplasm. 2'-Deoxyadenosine 5'-monophosphate phosphohydrolase (EC 3.1.3.5), encoded by LEUM_RS06455.
- DAD-2 + H2O + H+ -> Deoxyinosine + Ammonium in the cytoplasm. Deoxyadenosine deaminase (EC 3.5.4.4), encoded by add [LEUM_RS03945].
- ATP + Deoxyinosine -> ADP + dIMP + H+ in the cytoplasm. 2'-deoxyinosine kinase (EC 2.7.1.76), encoded by LEUM_RS03015 [LEUM_0617] or LEUM_RS01415.
- ATP + DAD-2 -> ADP + Deoxy Adenosine monophosphate + H+ in the cytoplasm. 2'-deoxyadenosine kinase (EC 2.7.1.76), encoded by LEUM_RS03015 [LEUM_0617] or LEUM_RS01415.
- ATP + Reduced thioredoxin -> Deoxy adenosine triphosphate + H2O + Oxidized thioredoxin in the cytoplasm. ribonucleoside-triphosphate reductase (EC 1.17.4.2), encoded by nrdG [LEUM_RS07525] or nrdD [LEUM_RS07530].
- AMP + ATP -> 2 ADP in the cytoplasm. adenylate kinase (EC 2.7.4.3), encoded by LEUM_RS01040.
- AMP + H2O -> Adenosine + Phosphate in the cytoplasm. 5'-nucleotidase (AMP) (EC 3.1.3.5), encoded by LEUM_RS06455.
- Adenosine + H2O -> Adenine + D-Ribose in the cytoplasm. purine nucleosidase (adenosine) (EC 3.2.2.1), encoded by LEUM_RS01430 or LEUM_RS03695 or LEUM_RS03890.
- Adenine + H2O + H+ -> Hypoxanthine + Ammonium in the cytoplasm. Adenine aminohydrolase (EC 3.5.4.2), encoded by ade [LEUM_RS03330].
- Adenosine + H2O + H+ -> Inosine + Ammonium in the cytoplasm. adenosine deaminase (EC 3.5.4.4), encoded by add [LEUM_RS03945].
- (S)-Dihydroorotate + H2O <-> N-Carbamoyl-L-aspartate + H+ in the cytoplasm. dihydroorotase (EC 3.5.2.3), encoded by LEUM_RS05905.
- 5-Formamido-1-(5-phospho-D-ribosyl)imidazole-4-carboxamide -> H2O + Inosine monophosphate in the cytoplasm. IMP cyclohydrolase (EC 3.5.4.10), encoded by purH [LEUM_RS03545].
- H+ + Orotidine 5'-phosphate -> CO2 + Uridine monophosphate in the cytoplasm. orotidine-5'-phosphate decarboxylase (EC 4.1.1.23), encoded by pyrF [LEUM_RS05890].
- 2 ATP + L-Glutamine + H2O + Bicarbonate -> 2 ADP + Carbamoyl phosphate + L-Glutamate + 2 H+ + Phosphate in the cytoplasm. carbamoyl-phosphate synthase (glutamine-hydrolysing) (EC 6.3.5.5), encoded by (LEUM_RS06690 and LEUM_RS06685) or (carA [LEUM_RS05900] and carB [LEUM_RS05895]).
- 2 ATP + Bicarbonate + Ammonium -> 2 ADP + Carbamoyl phosphate + 2 H+ + Phosphate in the cytoplasm. carbamoyl-phosphate synthase (EC 6.3.5.5), encoded by (LEUM_RS06690 and LEUM_RS06685) or (carA [LEUM_RS05900] and carB [LEUM_RS05895]).
- Cytosine + H2O + H+ -> Ammonium + Uracil in the cytoplasm. Cytosine deaminase (EC 3.5.4.1), encoded by tadA [LEUM_RS01320].
- H2O + XTP -> H+ + Diphosphate + Xanthosine 5'-phosphate in the cytoplasm. Nucleoside triphosphate pyrophosphorylase (xtp) (EC 3.6.1.19), encoded by LEUM_RS02980.
- ATP + H2O -> AMP + H+ + Diphosphate in the cytoplasm. Nucleoside triphosphate pyrophosphorylase (atp) (EC 3.6.1.19), encoded by LEUM_RS01850.
- ATP + Deoxy Inosine diphosphate -> ADP + Deoxy Inosine triphosphate in the cytoplasm. ATP:nucleoside-diphosphate phosphatransferase (EC 2.7.4.6), encoded by ndk [LEUM_RS07690].
- Deoxy Inosine triphosphate + H2O -> Deoxy Inosine diphosphate + H+ + Phosphate in the cytoplasm. nucleoside-triphosphatase (dITP) (EC 3.6.1.15), encoded by LEUM_RS02320 or LEUM_RS06120 or LEUM_RS09390.
- Deoxy Inosine triphosphate + H2O -> dIMP + H+ + Diphosphate in the cytoplasm. 2'-Deoxyinosine-5'-triphosphate pyrophosphohydrolase (EC 3.6.1.19), encoded by LEUM_RS02980.
- ATP + Inosine diphosphate -> ADP + Inosine triphosphate in the cytoplasm. ATP:nucleoside-diphosphate phosphatransferase (EC 2.7.4.6), encoded by ndk [LEUM_RS07690].
- H2O + Inosine triphosphate -> H+ + Inosine diphosphate + Phosphate in the cytoplasm. nucleoside-triphosphatase (ITP) (EC 3.6.1.15), encoded by LEUM_RS02320 or LEUM_RS06120 or LEUM_RS09390.
- H2O + Inosine triphosphate -> H+ + Inosine monophosphate + Diphosphate in the cytoplasm. Nucleoside triphosphate pyrophosphorylase (itp) (EC 3.6.1.19), encoded by LEUM_RS01850.
- ATP + Deoxyguanosine -> ADP + dGMP + H+ in the cytoplasm. deoxyguanosine kinase (EC 2.7.1.77), encoded by LEUM_RS03015 [LEUM_0617] or LEUM_RS01415.
- dGMP + H2O -> Deoxyguanosine + Phosphate in the cytoplasm. 2'-Deoxyguanosine 5'-monophosphate phosphohydrolase (EC 3.1.3.5), encoded by LEUM_RS06455.